lipoate biosynthesis and incorporation I

Organisms with evidence: Escherichia coli K-12 substr. MG1655
Source: MetaCyc

Reaction steps:
1. an octanoyl-[acp] + a [lipoyl-carrier protein]-L-lysine => a [lipoyl-carrier protein] N6-octanoyl-L-lysine + a soluble [acyl-carrier protein] + H+ (EC 2.3.1.181; RXN0-947)
   enzyme: LIPoyl ligase 2 [Saccharomyces cerevisiae], encoded by LIP2 (YLR239C)
   enzyme: octanoyl transferase [Escherichia coli], encoded by lipB (b0630); located in cytosol
2. 2 S-adenosyl-L-methionine + a [lipoyl-carrier protein] N6-octanoyl-L-lysine + an [Fe-S] cluster scaffold protein carrying a [4Fe-4S]+2 cluster + 6 H+ + 2 reduced ferredoxin [iron-sulfur] cluster => a [lipoyl-carrier protein]-N6-[(R)-dihydrolipoyl]-L-lysine + 2 5'-deoxyadenosine + 2 L-methionine + an [Fe-S] cluster scaffold protein + 2 sulfide(2-) + 4 Fe2+ + 2 oxidized ferredoxin [iron-sulfur] cluster (EC 2.8.1.8; RXN0-949)
   enzyme: lipoyl synthase [Bacillus subtilis], encoded by lipA (BSU32330); located in cytosol
   enzyme: lipoyl synthase [Escherichia coli], encoded by lipA (b0628); cofactors: a [4Fe-4S] iron-sulfur cluster; located in cytosol
   enzyme: lipoyl synthase [Saccharomyces cerevisiae], encoded by LIP5 (YOR196C)

Genes (4): LIP2, lipB, lipA, LIP5

Identifier: PWY0-501
Pathway class: Lipoate Biosynthesis and Salvage
Linked pathways: an octanoyl-[acp] -> palmitate biosynthesis II (type II fatty acid synthase); an octanoyl-[acp] -> palmitate biosynthesis II (type II fatty acid synthase)
Expected taxonomic range: Viridiplantae; Bacteria
References: PMID 11395404, 10671542, 814874, 10832633, 11153271, 11106496, 11389890, 8002607, 11834738, 2188967, 8444795, 6794598, 1655709, 14700636

Summary:
General Background

Lipoate is an organosulfur compound that contains a ditholane ring, which is a cyclic disulfide. Lipoate is used as an essential cofactor by many enzyme complexes involved in oxidative metabolism, including the pyruvate dehydrogenase complex [PMID 814874, 6794598, 8444795], the 2-oxoglutarate decarboxylation to succinyl-CoA [PMID 814874, 6794598, 8444795], the 2-oxoisovalerate decarboxylation to isobutanoyl-CoA [PMID 2188967], and the glycine cleavage [PMID 1655709, 8444795].

Each of these enzyme complexes is composed of multiple copies of three enzymes: a substrate-specific decarboxylase-dehydrogenase (E1), a dihydrolipoamide acyltransferase (E2) specific for each type of complex, and a dihydrolipoamide dehydrogenase (E3). The (E2) proteins have a dedicated lipoyl domain. In order for the complex to be active, lipoate must be attached to the lipoyl domain by an amide linkage between its carboxylate moiety and a specific lysine residue in the enzyme [PMID 8444795]..

E1 catalyzes a reaction in which the substrate is attached to the lipoate cofactor and decarboxylated. During this reaction, the lipoate cofactor is reduced to dihydriolipoate. E2 then catalyzes an acyl transfer step, in which the product of the reaction is released. Finally, E3 catalyzes the oxidation of the dihydrolipoyl cofactor back to lipoyl form, with NAD being the ultimate electron acceptor [PMID 2188967].

About This Pathway

The biosynthesis of lipoate is unusual, and shares the same mechanism as the biosynthesis of biotin. The precursor octanoate molecule is first attached to a specific L-lysine residue within the lipoyl domain, and is then converted to lipoate.

The first enzyme in this pathway, lipoyl(octanoyl) transferase, transfers the octanoate moiety from octanoate-[acp] molecule to a specific lysyl residue in lipoate-dependent enzymes, resulting in a [lipoyl-carrier protein] N6-octanoyl-L-lysine, and regenerating the acyl-carrier protein in the process [PMID 8002607, 14700636]. lipoyl(octanoyl) transferase-mediated attachment of octanoate to the apo-domain probably does not occur unless the octanoate is bound to an acyl-carrier protein.

The next enzyme in the pathway, lipoate synthase, catalyzes the conversion of the octanoyl side chain to an active lipoyl, generating a fully active lipoylated domain. The enzyme is an iron-sulfur protein that requires the presence of the cofactor pyridoxal phosphate (PLP), and the molecule S-adenosyl-L-methionine (AdoMet) [PMID 8444795, 11106496]. An electron which originates from the [4Fe-4S] cluster of the enzyme serves to split at least two molecules of AdoMet into a 5'-deoxyadenosyl radical and methionine [PMID 11834738]. The radical then abstracts a hydrogen from a C-H bond of thew octanoyl side chain, becoming 5'-adenosine in the process. The newly-formed unstable octanoyl radical then reacts directly with the Fe-S center of the enzyme. Two sulfur atoms from the center enter the structure of the octanoyl side chain, producing lipoyl, which dissociates from the enzyme along with excess iron, leaving it with a [2Fe-2S] center. Thus, in this unusual reaction, the iron-sulfur center of the enzyme is not just a catalytic accelerator, but also a substrate, donating the two sulfur atoms [PMID 11153271]. It should be noted that although this process has been well documented in vitro [PMID 11106496], there is still a possibility that there exists another sulfur donor in vivo, and that the Fe-S center acts as sulfur donor only in the absence of this natural donor [PMID 11395404].

It has been suggested that the conversion of octanoylated-domains to lipoylated ones described in this pathway may be a type of a repair pathway, activated only if the other lipoate biosynthetic pathways are malfunctioning [PMID 14700636].

Other routes for lipoate incorporation involve the lipoyl-protein ligase LplA, which utilizes either lipoate or octanoate imported from outside the cell (see lipoate salvage I and lipoate biosynthesis and incorporation II).

Lipoate Biosynthesis in Other Organisms

Genes encoding LipA and LipB have been identified in mammalian genomes and it has been shown that mammalian cells are capable of synthesizing (R)-lipoate in mitochondria [PMID 11389890]. However, their significance is not fully understood because it is generally believed that mammals primarily rely on salvaged (R)-lipoate (see lipoate salvage I). Lipoate biosynthesis has also been demonstrated in plants [PMID 10671542].

It is not clear whether Archaea utilize lipoate. No clear evidence is available, although the genes encoding a putative 2-oxoacid dehydrogenase complex have been reported in Haloferax volcanii [PMID 10832633].
